Pathway figure: Erk signaling and chromatin remodeling in MMTV promoter activation by progestins
Paper: Erk signaling and chromatin remodeling in MMTV promoter activation by progestins . Guillermo P. Vicent, et al. Nucl Recept Signal. 2009;7:e008. PMC2807634, F2

Caption: Progestins bind to cytoplasmic PR/ER complexes, and activate the Src/Ras/Erk pathway, leading to nuclear accumulation of activated Erk. Most of PR is nuclear and complexed to chaperones (Hsps). Upon binding of progestins, PR homodimers dissociate from chaperones and a fraction of PR is phosphorylated by pErk, which also phosphorylates Msk1. A “PR -activated complex” composed of pPR/pErk/pMsk1 is formed.
